Organism: Yersinia pseudotuberculosis serotype O:1b (strain IP 31758)

Sub-pathway: 1,4-dihydroxy-2-naphthoate from chorismate
Step 2 of 7: 2-succinyl-5-enolpyruvyl-6-hydroxy-3-cyclohexene-1-carboxylate synthase, gene menD (YpsIP31758_1482), UniProt A7FGT2, EC 2.2.1.9
  isochorismate + 2-oxoglutarate + H(+) = 5-enolpyruvoyl-6-hydroxy-2-succinyl-cyclohex-3-ene-1-carboxylate + CO2 [RHEA:25593]
  Cofactors: Mg(2+), Mn(2+), thiamine diphosphate
  Function: Catalyzes the thiamine diphosphate-dependent decarboxylation of 2-oxoglutarate and the subsequent addition of the resulting succinic semialdehyde-thiamine pyrophosphate anion to isochorismate to yield 2-succinyl-5-enolpyruvyl-6-hydroxy-3-cyclohexene-1-carboxylate (SEPHCHC).
  Evidence for the pathway: by sequence model
Step 3 of 7: 2-succinyl-6-hydroxy-2,4-cyclohexadiene-1-carboxylate synthase, gene menH (YpsIP31758_1483), UniProt A7FGT3, EC 4.2.99.20
  5-enolpyruvoyl-6-hydroxy-2-succinyl-cyclohex-3-ene-1-carboxylate = (1R,6R)-6-hydroxy-2-succinyl-cyclohexa-2,4-diene-1-carboxylate + pyruvate [RHEA:25597]
  Evidence for the pathway: by sequence model
Step 4 of 7: o-succinylbenzoate synthase, gene menC (YpsIP31758_1485), UniProt A7FGT5, EC 4.2.1.113
  (1R,6R)-6-hydroxy-2-succinyl-cyclohexa-2,4-diene-1-carboxylate = 2-succinylbenzoate + H2O [RHEA:10196]
  Cofactors: a divalent metal cation
  Function: Converts 2-succinyl-6-hydroxy-2,4-cyclohexadiene-1-carboxylate (SHCHC) to 2-succinylbenzoate (OSB).
  Evidence for the pathway: by sequence model

Pathway: 1,4-dihydroxy-2-naphthoate biosynthesis (quinol/quinone metabolism) in Yersinia pseudotuberculosis serotype O:1b (strain IP 31758).
